ESC pluripotency pathways
Organism: Mus musculus. WikiPathways WP339.
Classified as: embryonic stem cell; the extracellular signal-regulated Raf/Mek/Erk signaling pathway

The cytokine LIF and its downstream effector STAT3 are essential for maintenance of pluripotency in mouse ES cells. The requirement for the transcription factor Oct3/4 for ES cell pluripotency is also well-documented. However, LIF is not involved in self-renewal of human ES cells, suggesting that other pathways must play an important role in this process. The importance of other signal transduction pathways, including BMP and Wnt signalings, as well as novel transcription factors such as Nanog, is now being recognized. 
Pathway source: Intracellular Signaling Pathways Regulating Pluripotency of Embryonic Stem Cells, Okita et al, Current Stem Cell Research and Therapy, 2006, 1, 103-111

How the pathway is wired (the order is not curated; it follows the arrows of the diagram):
1. Group object (Wnt3, Wnt5b, Wnt7a, Wnt5a, Wnt16, Wnt10a, Wnt7b, Wnt2, Wnt9b, Wnt3a, Wnt11, Wnt4, Wnt1, Wnt6, Wnt10b, Wnt2b) -> Fzd6:Fzd4:Fzd8:Fzd9:Fzd2:Fzd5:Fzd7:Fzd1:Lrp5:Fzd3:Lrp6 complex
2. Fzd6:Fzd4:Fzd8:Fzd9:Fzd2:Fzd5:Fzd7:Fzd1:Lrp5:Fzd3:Lrp6 complex -> Group object (Dvl3, Dvl1, Dvl2)
3. Group object (Dvl3, Dvl1, Dvl2) -| Axin1
4. Group object (Fgf1, Fgf16, Fgf6, Fgf15, Fgf22, Fgf10, Fgf9, Fgf20, Fgf11, Fgf17, Fgf18, Fgf14, Fgf23, Fgf5, Fgf2, Fgf12, Fgf21, Fgf3, Fgf13, Fgf7, Fgf8, Fgf4) -> Group object (Fgfr1, Fgfr3, Fgfr4 {P}, Fgfr2)
5. Group object (Fgfr1, Fgfr3, Fgfr4 {P}, Fgfr2) -> Group object (Sos1, Grb2)
6. Group object (Sos1, Grb2) -> Gab1
7. Gab1 -> Group object (Pik3cd, Pik3r2)
8. Nog -| Bmp4
9. Bmp4 -> actr2:Bmpr1a:Acvr1:Bmpr2:actr2b:Bmpr1b complex
10. Group object (Pdgfa, Pdgfb) -> Group object (Pdgfra, Pdgfrb {P})
11. Group object (Pdgfra, Pdgfrb {P}) -> Group object (Sos1, Grb2)
12. Group object (Pdgfra, Pdgfrb {P}) -> Group object (Pik3cd, Pik3r2)
13. Egf -> Egfr {P}
14. Egfr {P} -> Group object (Sos1, Grb2)
15. Lif -> Group object (Jak1, Il6st, Lifr)
16. Dorsomorphin -| actr2:Bmpr1a:Acvr1:Bmpr2:actr2b:Bmpr1b complex
17. Lrp5 -> PDE; PKC; JNK (Ca²⁺) (dashed line)
18. PIP2 {P} -> PIP3 (promoted by Group object (Pik3cd, Pik3r2))
19. PIP3 -> PIP2 (promoted by Pten)
20. PIP3 binds Group object (Akt3, Akt2, Akt1)
21. Group object (Akt3, Akt2, Akt1) -> (Mdm2, Mtor, IKK (Ikbkb))
22. Group object (Akt3, Akt2, Akt1) -| Group object (Mapk7, Mapk1, Mapk6, Mapk4, Mapk12)
23. Group object (Akt3, Akt2, Akt1) -| Gsk3b
24. Group object (Mapk7, Mapk1, Mapk6, Mapk4, Mapk12) -> (c-Jun, Elk (Elk1), c-Fos)
25. (c-Jun, Elk (Elk1), c-Fos) -| Self-renewal
26. Gsk3b -| Myc
27. Myc -> Self-renewal
28. SHP2 (Ptpn11) -> SHP2 (Ptpn11) {P} (with Jak1; this step binds Binding)
29. SHP2 (Ptpn11) {P} binds Gab1
30. SHP2 (Ptpn11) {P} binds Grb2
31. Group object (Smad5, Smad1, Smad9) -> Group object (Smad1 {P}, Smad5 {P}, Smad9 {P}) (inhibited by Group object (Smad7, Smad6))
32. Group object (Smad1 {P}, Smad5 {P}, Smad9 {P}) -> Smad5:Smad1:Smad9:Smad4 complex (inhibited by Group object (Smad7, Smad6); promoted by Smad4)
33. Smad5:Smad1:Smad9:Smad4 complex -| Group object (Mapk7, Mapk1, Mapk6, Mapk4, Mapk12)
34. Smad5:Smad1:Smad9:Smad4 complex -> Smad1:Smad5:Smad9:Smad4 complex
35. Smad1:Smad5:Smad9:Smad4 complex drives transcription or translation of Self-renewal (dashed line)
36. Stat3 -> Stat3 {P} (with Jak1)
37. Stat3 {P} -> Group object (Stat3 {P}) (dashed line)
38. Group object (Stat3 {P}) -> Group object (Stat3 {P})
39. Group object (Stat3 {P}) drives transcription or translation of Myc
40. GPCR-Arrestin Signals -> Group object (Dvl3, Dvl1, Dvl2) (dashed line)
41. Eras -> Group object (Pik3cd, Pik3r2)
42. Gi Signaling -> Group object (Mapk7, Mapk1, Mapk6, Mapk4, Mapk12) (dashed line)
43. G12 Signaling -> Group object (Akt3, Akt2, Akt1) (dashed line)
44. Ctnnb1 -> Ctnnb1 {P} (with Gsk3b:Axin1:Apc complex)
45. Ctnnb1 -> Group object (Tcf1 (Hnf1a), Ctnnb1)
46. Ctnnb1 {P} -> Degradation of beta-catenin (dashed line)
47. Group object (Tcf1 (Hnf1a), Ctnnb1) drives transcription or translation of Self-renewal (dashed line)
48. (GDP, Ras (Hras)) -> (Ras (Hras), GTP) (with Group object (Sos1, Grb2))
49. (Ras (Hras), GTP) -> (GDP, Ras (Hras))
50. (Ras (Hras), GTP) -> Group object (Braf, Raf1, Araf)
51. Group object (Braf, Raf1, Araf) -> Group object (Map2k1, Map2k3, Sepp1 (Selenop), Map2k5, Map2k6, Map2k2)
52. Group object (Map2k1, Map2k3, Sepp1 (Selenop), Map2k5, Map2k6, Map2k2) -> Group object (Mapk7, Mapk1, Mapk6, Mapk4, Mapk12)

Members (118): Fzd6, Akt3, Dvl3, Actr2, Smad1, Gsk3b, Smad5, Myc, Hras, Bmpr1a, Braf, Pdgfa, Wnt3, Fgf1, Smad7, Wnt5b, Fgf16, Pdgfb, Fgf6, Fgf15, Acvr1, Fgfr1, Map2k1, Ctnnb1, Fzd4, Fgf22, Dvl1, Jak1, Bmpr2, Jun, Fgf10, Pik3cd, Fgf9, Fzd8, Stat3, Sos1, Fgf20, Akt2, Raf1, Fgf11, Wnt7a, Fzd9, Il6st, Fgfr3, Wnt5a, Mapk7, Fzd2, Fgf17, Fzd5, Wnt16, Fgf18, Fzd7, Fzd1, Egfr, Mdm2, Wnt10a, Fgfr4, Fgfr2, Pdgfra, Mapk1, Nog, Araf, Mtor, Smad4, Wnt7b, Smad9, Map2k3, Selenop, Lif, Lifr, Wnt2, Map2k5, Pik3r2, Lrp5, Wnt9b, Axin1, Elk1, Fgf14, Wnt3a, Bmpr1b, Mapk6, Ptpn11, Fgf23, Fgf5, Gab1, Pten, Wnt11, Grb2, Dvl2, Apc, Akt1, Hnf1a, Wnt4, Smad6, Fgf2, Wnt1, Mapk4, Fgf12, Fgf21, Wnt6, Egf, Mapk12, Fzd3, Wnt10b, Pdgfrb, Ikbkb, Fos, Fgf3, Fgf13, Map2k6, Map2k2, Fgf7, Bmp4, Fgf8, Eras, Fgf4, Wnt2b, Lrp6

Compounds: Ca²⁺, PIP2, GDP, Dorsomorphin, PIP3, GTP

Diagram labels: Wnt signaling; Ras/ERK pathway; LIF Signaling; PI3 Kinase / Akt signaling; BMP signaling; non-canonical pathway; R-Smad / Co-Smad complex; Nucleus
Notes on components:
- Dorsomorphin: Also known as Compound C
Literature for components:
- Nog: PMID 15867910
- Dorsomorphin: PMID 18682835, 11602624
References:
- Hao J et al. (2008) Dorsomorphin, a selective small molecule inhibitor of BMP signaling, promotes cardiomyogenesis in embryonic stem cells. PLoS ONE. PMID 18682835
- Zhou G et al. (2001) Role of AMP-activated protein kinase in mechanism of metformin action. J Clin Invest. PMID 11602624
- Yuasa S et al. (2005) Transient inhibition of BMP signaling by Noggin induces cardiomyocyte differentiation of mouse embryonic stem cells. Nat Biotechnol. PMID 15867910
- Okita K et al. (2006) Intracellular signaling pathways regulating pluripotency of embryonic stem cells. Curr Stem Cell Res Ther. PMID 18220859